Reaction: CMP + alpha-N-Acetylneuraminyl-2,3-beta-D-galactose-1,3-(alpha-N-acetylneuraminyl-2,6)-N-acetyl-D-galactosaminyl-R = CMP-N-acetyl-beta-neuraminate + an N-acetyl-alpha-neuraminyl-(2->3)-beta-D-galactosyl-(1->3)-N-acetyl-beta-D-galactosaminyl derivative
Not balanced or not checked.
Compounds:
- CMP (MNXM1103302; chebi:60377), C9H12N3O8P, charge -2, SMILES NC1=NC(=O)N([C@@H]2O[C@H](COP(=O)([O-])[O-])[C@@H](O)[C@H]2O)C=C1
- alpha-N-Acetylneuraminyl-2,3-beta-D-galactose-1,3-(alpha-N-acetylneuraminyl-2,6)-N-acetyl-D-galactosaminyl-R (MNXM736180; keggC:C04926), C36H58N3O27*, charge 0, SMILES [*]OC1O[C@H](CO[C@]2(C(=O)O)C[C@H](O)[C@@H](NC(C)=O)C([C@H](O)[C@H](O)CO)O2)[C@H](O)[C@H](O[C@@H]2O[C@H](CO)[C@H](O)[C@H](O[C@]3(C(=O)O)C[C@H](O)[C@@H](NC(C)=O)C([C@H](O)[C@H](O)CO)O3)[C@H]2O)[C@H]1NC(C)=O
- CMP-N-acetyl-beta-neuraminate (MNXM1103953; chebi:57812), C20H29N4O16P, charge -2, SMILES CC(=O)N[C@H]1[C@H]([C@H](O)[C@H](O)CO)O[C@](OP(=O)([O-])OC[C@H]2O[C@@H](N3C=CC(N)=NC3=O)[C@H](O)[C@@H]2O)(C(=O)[O-])C[C@@H]1O
- an N-acetyl-alpha-neuraminyl-(2->3)-beta-D-galactosyl-(1->3)-N-acetyl-beta-D-galactosaminyl derivative (MNXM734032; chebi:136589), C25H40N2O19*, charge -1, SMILES [*]O[C@@H]1O[C@H](CO)[C@H](O)[C@H](O[C@@H]2O[C@H](CO)[C@H](O)[C@H](O[C@]3(C(=O)[O-])C[C@H](O)[C@@H](NC(C)=O)[C@H]([C@H](O)[C@H](O)CO)O3)[C@H]2O)[C@H]1NC(C)=O

The same reaction in each source database:
- KEGG: CMP-N-acetylneuraminate + alpha-N-Acetylneuraminyl-2,3-beta-D-galactosyl-1,3-N-acetyl-D-galactosaminyl-R <=> CMP + alpha-N-Acetylneuraminyl-2,3-beta-D-galactose-1,3-(alpha-N-acetylneuraminyl-2,6)-N-acetyl-D-galactosaminyl-R
- ModelSEED: CMP-N-acetylneuraminate + alpha-N-Acetylneuraminyl-2,3-beta-D-galactosyl-1,3-N-acetyl-D- galactosaminyl-R = CMP + H+ + alpha-N-Acetylneuraminyl-2,3-beta-D-galactose-1,3-(alpha-N- acetylneuraminyl-2,6)-N-acetyl-D-galactosaminyl-R

Names: CMP-N-acetylneuraminate:(alpha-N-acetylneuraminyl-2,3-beta-D-galactosyl-1,3)-N-acetyl-D-galactosaminide alpha-2,6-N-acetylneuraminyltransferase; CMP-N-acetylneuraminate:(alpha-N-acetylneuraminyl-2,3-beta-D-; R04635; alpha-2,6-N-acetylneuraminyltransferase; galactosyl-1,3)-N-acetyl-D-galactosaminide; alpha-N-acetylneuraminyl-2,3-beta-galactosyl-1,3-N-acetylgalactosaminide 6-alpha-sialyltransferase
EC numbers: 2.4.3.7 (alpha-N-acetylneuraminyl-2,3-beta-galactosyl-1,3-N-acetylgalactosaminide 6-alpha-sialyltransferase); 2.4.99.7 (Transferred entry: 2.4.3.7)
Source identifiers: KEGG R04635, ModelSEED rxn03170
MetaNetX MNXR109014
